Pathway figure: Schematic of the NO/ADMA/DDAH pathway
Paper: Inhibition of Dimethylarginine Dimethylaminohydrolase (DDAH) Enzymes as an Emerging Therapeutic Strategy to Target Angiogenesis and Vasculogenic Mimicry in Cancer. Julie-Ann Hulin, et al. Front Oncol. 2019;9:1455. PMC6962312, F1

Caption: Schematic of the NO/ADMA/DDAH pathway. Nitric oxide (NO) is the product of the reaction catalyzed by the enzyme nitric oxide synthase (NOS). NOS catalyzes the conversion of the proteinogenic amino acid L-arginine (R) into NO and L-citrulline. All 3 isoforms of NOS (endothelial NOS, neuronal NOS and inducible NOS) are endogenously inhibited by asymmetrically methylated arginines (ADMA or R-Me2 and L-NMMA or R-Me). These endogenous inhibitors of the NO synthesis are generated and released in the cytosol as the product of 2 biomolecular processes: the post-translational methylation of arginine residues incorporated into proteins catalyzed by one members of the protein arginine methyltransferase (PRMT) family of enzymes and the release of said methylated residues into the cytosol by proteolysis. Methylated arginine can act as NOS inhibitors solely in their free form. The enzyme responsible for the metabolism of more than 70% of circulating and intracellular ADMA and L-NMMA is dimethylarginine dimethylaminohydrolase (DDAH), which converts ADMA and L-NMMA into L-citrulline and dimethylamine (DMA or Me2-NH2) or monomethylamine (MMA or Me-NH2).
